Edralbrutinib (USAN/INN)
KEGG drug D12383

Properties:
* Formula: C26H21F2N5O3
* Exact mass: 489.1612
* Mol weight: 489.4734

Efficacy:
* Antineoplastic, Autoimmune disease treatment, Bruton's tyrosine kinase inhibitor

Targets:
* BTK

Pathways of the targets:
* NF-kappa B signaling pathway (hsa04064)
* Osteoclast differentiation (hsa04380)
* Platelet activation (hsa04611)
* B cell receptor signaling pathway (hsa04662)

Class:
* Antineoplastic
* DG01918  Tyrosine kinase inhibitor
* DG02022  BTK inhibitor

Classification:
* Drug groups > Antineoplastic > DG01918  Tyrosine kinase inhibitor > DG02022  BTK inhibitor
* Target-based classification of drugs > Protein kinases > Non-receptor tyrosine kinases > TEC family > BTK

Comment:
* Treatment of B-cell malignancies and autoimmune diseases

Cross-references:
* CAS: 1858206-58-2
